# hsa-miR-548l

Organism: Homo sapiens
Source: miRTarBase
Content: experimentally tested microRNA to target interactions; genes are those of the organism named

Weak evidence from HITS-CLIP, PMID 19536157 (4):
RYBP SDAD1 SETD7 ZBTB37

Weak evidence from HITS-CLIP, PMID 21572407 (2):
- MTF1 (metal regulatory transcription factor 1)
- APOL4 (apolipoprotein L4)

Weak evidence from HITS-CLIP, PMID 23313552 (5):
EFCAB14, PI4K2B, PCGF5, CPS1, CTNNB1

Weak evidence from HITS-CLIP, PMID 23824327 (6):
- LYRM2 (LYR motif containing 2)
- SLC25A44 (solute carrier family 25 member 44)
- CTCFL (CCCTC-binding factor like)
- PLEKHG7 (pleckstrin homology and RhoGEF domain containing G7)
- PAK5 (p21 (RAC1) activated kinase 5)
- PRKG2 (protein kinase cGMP-dependent 2)

Weak evidence from HITS-CLIP, PMID 24906430 (1):
SMIM15

Weak evidence from HITS-CLIP, PMID 27418678 (2):
- AKAP11 (A-kinase anchoring protein 11)
- B3GAT2 (beta-1,3-glucuronyltransferase 2)

Weak evidence from PAR-CLIP, HITS-CLIP, PMID 21572407 (1):
HOOK1

Weak evidence from PAR-CLIP, PMID 20371350 (30):
CRK RCC2 IGFBP5 REV3L BBS10 MAP2K1 TNIP2 GPBP1L1 PAWR KIAA1586 CREBZF LEPROT KIF3A GNG12 ZBTB43 ZNF724 BMPR1A SERBP1 YAP1 ANP32E SLC67A2 XPOT FOXK1 BACH1 NFATC3
HMGB2 ATF7IP CDC50A ETV3 HSP90AA1

Weak evidence from PAR-CLIP, PMID 21572407 (32):
ACSM2B, ANGPTL3, ATP5MC3, CD164, ELAVL2, ENPP5, ESYT1, FOXN2, GIMAP4, HPRT1, KATNAL1, KLRC3, LIPA, MARCKS, MKLN1, PARP15, PDE12, PRELID1, PTP4A1, RAB39B, SH3BGRL, SLC35D4, SPC25, SPCS3, SRSF10,
TGOLN2, UBE2H, WDR26, XIAP, XKR9, ZNF460, ZNF678

Weak evidence from PAR-CLIP, PMID 22012620 (13):
- ATMIN (ATM interactor)
- CCN1 (cellular communication network factor 1)
- CSE1L (chromosome segregation 1 like)
- EFNA5 (ephrin A5)
- ETNK1 (ethanolamine kinase 1)
- EXO5 (exonuclease 5)
- GDE1 (glycerophosphodiester phosphodiesterase 1)
- LRATD2 (LRAT domain containing 2)
- PAFAH1B2 (platelet activating factor acetylhydrolase 1b catalytic subunit 2)
- RAB32 (RAB32, member RAS oncogene family)
- SHISA9 (shisa family member 9)
- SLC9A4 (solute carrier family 9 member A4)
- TMEM41B (transmembrane protein 41B)

Weak evidence from PAR-CLIP, PMID 22100165 (20):
ZNF354C, PCDHA6, GTF2H5, RASA2, ACP3, ZNF257, GEMIN6, FEM1C, RPS15A, NDST4, SGIP1, MRPS5, ZDHHC21, HHLA2, CRYBG3, ZNRF2, SEM1, ZNF562, SAMD8, KIF1B

Weak evidence from PAR-CLIP, PMID 22291592 (2):
ZBTB20, GPR26

Weak evidence from PAR-CLIP, PMID 23446348 (14):
- MTHFD2 (methylenetetrahydrofolate dehydrogenase (NADP+ dependent) 2, methenyltetrahydrofolate cyclohydrolase)
- BRIX1 (biogenesis of ribosomes BRX1)
- CHST6 (carbohydrate sulfotransferase 6)
- CYP20A1 (cytochrome P450 family 20 subfamily A member 1)
- YOD1 (YOD1 deubiquitinase)
- ACTB (actin beta)
- NUCKS1 (nuclear casein kinase and cyclin dependent kinase substrate 1)
- MYLIP (myosin regulatory light chain interacting protein)
- SSU72 (SSU72 homolog, RNA polymerase II CTD phosphatase)
- WTAP (WT1 associated protein)
- SUB1 (SUB1 regulator of transcription)
- SAR1A (secretion associated Ras related GTPase 1A)
- ACTN4 (actinin alpha 4)
- ZNF711 (ZFX family zinc finger ZNF711)

Weak evidence from PAR-CLIP, PMID 23592263 (23):
PSMA1 GOLGA8A H3-3A ARL10 REST ERH PPIL4 ITGB8 YWHAE XRCC6 SMAD5 ABHD5 SKI CTHRC1 AGO2 PPP2R5E SORCS2 FAM3C MDFIC KIF2C CEP120 IL6ST ALG9

Weak evidence from PAR-CLIP, PMID 24398324 (7):
CAPZA1 CDC50B DDX3X RBFOX2 SPPL2A XPO4 ZNF12

Weak evidence from PAR-CLIP, PMID 26701625 (5):
ATP6V0E1, LRRC59, ATXN3, UHMK1, NACC2

Weak evidence from PAR-CLIP, PMID 27292025 (5):
- SLC45A4 (solute carrier family 45 member 4)
- CDKL2 (cyclin dependent kinase like 2)
- MIEF2 (mitochondrial elongation factor 2)
- CD47 (CD47 molecule)
- TPRA1 (transmembrane protein adipocyte associated 1)
